Increase in reactive oxygen species leading to growth inhibition via protein oxidation and cell death
Adverse outcome pathway 333, AOP-Wiki. Short name: ROS leading to growth inhibition via protein oxidation and cell death
OECD status: Under Development

Abstract:
This adverse outcome pathway (AOP 333) describes a linear route by which increased reactive oxygen species (ROS) can lead to decreased organismal growth through oxidative stress-mediated protein oxidation, mitochondrial bioenergetic impairment, ATP depletion, and increased cell injury/death. Increased ROS is treated operationally as the molecular initiating event because it represents the earliest common measurable redox perturbation shared by many chemical and non-chemical stressors within the broader ROS-growth AOP network. Increased ROS leads to oxidative stress. When oxidant production exceeds antioxidant and repair capacity, proteins become oxidatively modified through processes such as carbonylation, thiol oxidation, glutathionylation, nitration, fragmentation, aggregation, or altered degradation. Oxidative modification of proteins involved in mitochondrial electron transport, ATP synthase activity, substrate transport, or maintenance of mitochondrial membrane potential can impair coupling of oxidative phosphorylation (OXPHOS). Decreased OXPHOS coupling reduces the cellular ATP pool. ATP depletion compromises ion homeostasis, membrane integrity, stress-response capacity, biosynthesis, and the execution of regulated cell death pathways, thereby increasing cell injury/death. Increased loss of viable cells can reduce tissue or organismal growth, particularly in developing, rapidly growing, or metabolically active systems.
AOP 333 reuses and connects established AOP-Wiki components from several AOP contexts. The upstream ROS and oxidative stress segment is associated with AOP 478, in which energy deposition generates free radicals and oxidative stress and includes oxidative damage to proteins as a downstream consequence (AOP-Wiki, 2026a). The relationship from decreased coupling of OXPHOS to decreased ATP pool is associated with AOP 263, an OECD-published AOP that links OXPHOS uncoupling to growth inhibition through ATP depletion and reduced cell proliferation (AOP-Wiki, 2026b; OECD, 2022; Song and Villeneuve, 2021). AOP 333 differs from AOP 332 by routing ATP depletion through increased cell injury/death rather than through decreased cell proliferation. The cellular injury/death module reuses the broadly shared AOP-Wiki KE 'Increase, Cell injury/death', which occurs in AOPs 12, 13, 17, 38, and 48 in neurotoxicity, oxidative stress, fibrosis, and excitotoxicity contexts (AOP-Wiki, 2026c-g). The AOP is relevant to environmental and human health contexts because ROS generation, oxidative stress responses, protein oxidation, mitochondrial ATP production, cell viability, and growth are broadly conserved among aerobic eukaryotes. The AOP can support mechanistic interpretation of oxidative stress-mediated growth impairment, assay selection, chemical prioritization, integrated approaches to testing and assessment (IATA), and future quantitative AOP development for oxidative and mitochondrial toxicity.
Acknowledgement
This project was funded by the Research Council of Norway (RCN), grant no. RCN-315929 “EXPECT: In silico and experimental screening platform for characterizing environmental impact of industry development in the Arctic” (https://www.niva.no/en/projects/expect), the European Partnership for the Assessment of Risks from Chemicals (PARC) through European Union’s Horizon Europe research and innovation programme (Grant Agreement No 101057014, and supported by the NIVA Computational Toxicology Program, NCTP (https://www.niva.no/en/featured-pages/nctp, grant. No. RCN-342628).
AI disclosure
Artificial intelligence (AI) tools were used to support literature prioritization, review and AOP-Wiki page preparation in this work. AOP-helpFinder was used for automated literature mining, and ChatGPT (OpenAI) was used as an auxiliary tool for title and abstract screening, extraction of study metadata, and identification of potential weight-of-evidence indicators. AI-assisted outputs were used only to organize and prioritize information and were verified against the original sources by the authors before inclusion. Additional AI assistance was used for formatting, copy-editing, citation cross-checking, and harmonization of the AOP-Wiki pages. All scientific interpretations, weight-of-evidence judgments, final wording, and conclusions were determined and approved by the authors, who take full responsibility for the content and integrity of the work.

Events in order:
1. Molecular initiating event: Increase, Reactive oxygen species [cellular level]
2. Key event: Increase, Oxidative Stress [molecular level]
3. Key event: Increase, Protein oxidation [molecular level]
4. Key event: Decrease, Coupling of oxidative phosphorylation [cellular level]
5. Key event: Decrease, Adenosine triphosphate pool [cellular level]
6. Key event: Increase, Cell injury/death [cellular level]
7. Adverse outcome: Decrease, Growth [individual level]

Causal links:
- Increase, Reactive oxygen species leads to Increase, Oxidative Stress (adjacent, evidence high, quantitative understanding moderate)
- Increase, Oxidative Stress leads to Increase, Protein oxidation (adjacent, evidence high, quantitative understanding moderate)
- Increase, Protein oxidation leads to Decrease, Coupling of oxidative phosphorylation (adjacent, evidence moderate, quantitative understanding low)
- Decrease, Coupling of oxidative phosphorylation leads to Decrease, Adenosine triphosphate pool (adjacent, evidence high, quantitative understanding high)
- Decrease, Adenosine triphosphate pool leads to Increase, Cell injury/death (adjacent, evidence high, quantitative understanding moderate)
- Increase, Cell injury/death leads to Decrease, Growth (adjacent, evidence high, quantitative understanding moderate)

Prototypical stressors: Hydrogen peroxide (CAS 7722-84-1); tert-Butyl hydroperoxide (CAS 75-91-2); Paraquat (CAS 4685-14-7); Heavy metals (cadmium, lead, copper, iron, nickel); Silver (CAS 7440-22-4); Silver nanoparticles; Ionizing Radiation; Ultraviolet B radiation

Taxa (evidence): humans (moderate), mammals (moderate), fish (moderate), crustaceans (moderate), green algae (moderate)
Life stages: All life stages (moderate)
Sex: Unspecific (moderate)

Background:
ROS are continuously formed during aerobic metabolism and can also be generated in response to environmental stressors. At controlled levels, ROS participate in redox signaling, whereas excessive ROS can disturb redox homeostasis and initiate oxidative stress (Schieber and Chandel, 2014; Sies et al., 2017). Proteins are major targets of oxidative attack because amino acid side chains, thiol groups, metal centers, and prosthetic groups can undergo oxidative modification. Protein oxidation can reduce enzyme activity, alter protein-protein interactions, impair folding, increase aggregation, disrupt degradation by proteasomal and lysosomal systems, and contribute to cellular dysfunction (Dalle-Donne et al., 2006).
AOP 333 was developed to represent the protein oxidation and cell injury/death-driven linear route within the broader ROS-growth AOP network. This route was selected because protein oxidation is a well-established consequence of oxidative stress and because mitochondrial proteins are central determinants of OXPHOS coupling and ATP production. Oxidative modification of respiratory-chain proteins, ATP synthase subunits, mitochondrial carriers, or proteins involved in maintaining mitochondrial membrane potential can reduce respiratory efficiency and ATP synthesis (Murphy, 2009; Nicholls and Ferguson, 2013; Sokolov et al., 2019). ATP depletion is an established contributor to loss of cell viability because cell survival depends on ATP-dependent ion gradients, membrane repair, stress responses, proteostasis, and execution of regulated cell death pathways. Severe ATP depletion can shift cellular outcomes toward irreversible injury or necrosis, whereas less severe depletion may permit apoptosis or adaptive responses (Leist et al., 1997; Bonora et al., 2012).
The AOP was designed to maximize reuse of existing AOP-Wiki content. AOP 478 was reviewed because it provides a curated AOP-Wiki context for oxidative stress downstream of free radical generation and includes oxidative molecular damage, including modified proteins, as a relevant consequence of oxidative stress (AOP-Wiki, 2026a). AOP 263 was used to anchor the downstream mitochondrial bioenergetic segment because it provides an OECD-published, well-supported module connecting decreased coupling of OXPHOS with decreased ATP pool and decreased growth-related outcomes (AOP-Wiki, 2026b; OECD, 2022; Song and Villeneuve, 2021). AOPs 12, 13, 17, 38, and 48 were reviewed because they reuse the KE 'Increase, Cell injury/death' and provide evidence that cell injury/death is a generic, reusable cellular response to diverse upstream perturbations. In particular, AOP 17 describes oxidative stress-related developmental neurotoxicity that includes cell injury/death, AOP 38 uses cell injury/death as an early response to protein alkylation in liver fibrosis, and AOP 48 includes mitochondrial dysfunction leading to cell injury/death in an excitotoxicity context (AOP-Wiki, 2026e-g).

Development strategy:
AOP 333 was developed using the principles described in OECD AOP guidance, including modular description of KEs and KERs, evidence evaluation using biological plausibility, empirical support, essentiality, and quantitative understanding, and clear description of the biological domain of applicability (OECD, 2018, 2021). The development approach combined reuse of existing AOP-Wiki content, targeted literature review, and an AI-human hybrid evidence workflow. The objective was to define a focused linear AOP within the broader ROS-growth AOP network rather than to create an isolated de novo pathway.
The evidence search began with development of event-specific search terms for each KE, including KE names, synonyms, endpoint terms, assay names, stressor terms, taxa, and species names. These terms were used in AOP-helpFinder to search PubMed for co-occurrence of KEs and related mechanistic concepts (Carvaillo et al., 2019; Jornod et al., 2022). AOP-helpFinder outputs, including PMIDs, titles, abstracts, and matched KE terms, were exported and subjected to overlap analysis to remove redundant hits and filter taxa- or endpoint-irrelevant literature.
The second phase used ChatGPT (OpenAI, San Francisco, CA, USA)-assisted screening to prioritize abstracts and full-text records. The LLM was used as an auxiliary tool to extract study metadata, including stressor, species, biological system, dose or concentration, and exposure time; to classify evidence type, including biological plausibility, empirical support, and essentiality; and to identify weight-of-evidence indicators, including dose-response concordance, temporal concordance, incidence concordance, and intervention or rescue evidence. Studies were categorized as high, medium, or low priority. High-priority studies were retrieved for full-text review, medium-priority studies were reserved as supporting evidence, and low-priority studies were documented but not carried forward for detailed curation.
The final phase consisted of manual expert review and curation. Expert review verified LLM outputs against the full text, extracted evidence into KER evidence tables, and assigned weight-of-evidence calls for biological plausibility, empirical support, essentiality, and quantitative understanding. Targeted manual searches were performed to fill gaps for protein oxidation, mitochondrial bioenergetics, ATP depletion, cell injury/death, and growth outcomes. Studies were prioritized when they measured two or more KEs in the same biological system, reported dose and time information, or supported temporal, dose-response, incidence, or intervention concordance. Mechanistic reviews and OECD reports were used to support biological plausibility where relationships are widely established, whereas primary experimental studies were prioritized for empirical support where available.

Regulatory relevance (Decrease, Growth):
Growth is a regulatory relevant chronic toxicity endpoint for almost all organisms. Multiple OECD test guidelines have included growth either as a main endpoint of concern, or as an additional endpoint to be considered in the toxicity assessments. Relevant test guidelines include, but not only limited to:
-Test No. 201: Freshwater Alga and Cyanobacteria, Growth Inhibition Test
-Test No. 208: Terrestrial Plant Test: Seedling Emergence and Seedling Growth Test
-Test No. 211: Daphnia magna Reproduction Test
-Test No. 212: Fish, Short-term Toxicity Test on Embryo and Sac-Fry Stages
-Test No. 215: Fish, Juvenile Growth Test
-Test No. 221: Lemna sp. Growth Inhibition Test
-Test No. 228: Determination of Developmental Toxicity to Dipteran Dung Flies (Scathophaga stercoraria L. (Scathophagidae), Musca autumnalis De Geer (Muscidae))
-Test No. 241: The Larval Amphibian Growth and Development Assay (LAGDA)
-Test No. 407: Repeated Dose 28-day Oral Toxicity Study in Rodents
-Test No. 408: Repeated Dose 90-Day Oral Toxicity Study in Rodents
-Test No. 416: Two-Generation Reproduction Toxicity
-Test No. 422: Combined Repeated Dose Toxicity Study with the Reproduction/Developmental Toxicity Screening Test
-Test No. 443: Extended One-Generation Reproductive Toxicity Study
-Test No. 453: Combined Chronic Toxicity/Carcinogenicity Studies

Overall assessment:
The overall weight of evidence supporting AOP 333 is considered moderate. Biological plausibility is high for all six KERs in the pathway. The mechanistic connections between oxidative stress, protein oxidation, impaired mitochondrial OXPHOS coupling, ATP depletion, cell injury/death, and decreased growth are individually well supported, and the AOP draws on conserved biological processes broadly applicable across aerobic eukaryotes. The central OXPHOS-to-ATP segment is directly associated with OECD-endorsed AOP 263, providing strong mechanistic and quantitative support for this portion of the pathway (OECD, 2022; Song and Villeneuve, 2021). The cell injury/death KE (Event 55) is a widely reused and modular AOP-Wiki element present in endorsed AOPs 12, 13, 17, 38, and 48, reinforcing the credibility of its use as a downstream consequence of severe energetic failure (AOP-Wiki, 2026a-e). Empirical support is high for the ROS-to-oxidative-stress and oxidative-stress-to-protein-oxidation relationships and moderate for the protein-oxidation-to-OXPHOS transition, where supporting evidence is observational and cross-stressor rather than from controlled selective-inhibition studies. The ATP-depletion-to-cell-death and cell-death-to-growth KERs have moderate empirical support. Essentiality is high for the OXPHOS-to-ATP relationship and moderate for the remaining KEs. Quantitative understanding is strongest for the OXPHOS-to-ATP KER and low to moderate elsewhere, reflecting the difficulty of predicting organism-level growth outcomes from upstream molecular damage endpoints. The main uncertainties are the causal versus correlational character of the protein oxidation-OXPHOS association, the ATP threshold dependence of cell death mode and severity, and the multifactorial nature of organismal growth as an apical endpoint. AOP 333 is currently most suitable for qualitative and semi-quantitative use in mechanistic interpretation, hazard identification, and support for integrated testing and assessment strategies (OECD, 2018; Becker et al., 2015).

Domain of applicability:
The domain of applicability for AOP 333 is broad across aerobic eukaryotic organisms in which ROS generation, oxidative stress responses, protein oxidation, mitochondrial oxidative phosphorylation, ATP-dependent homeostasis, cell injury/death, and growth are biologically relevant. The AOP is most applicable to biological contexts in which increased ROS is sufficient to induce oxidative protein damage and where mitochondrial ATP production is important for cellular survival and growth.
The stressor domain includes direct ROS generators, redox-cycling chemicals, metals, nanoparticles, mitochondrial toxicants, hypoxia-reoxygenation, radiation, and inflammatory or pathogen-related stressors. Because the MIE is defined operationally as increased ROS rather than as a stressor-specific molecular interaction, AOP 333 should be applied with attention to evidence that the stressor actually induces oxidative stress and protein oxidation in the biological context under evaluation.

Essentiality of the key events:
Essentiality is evaluated for the overall AOP based on whether preventing or modifying upstream KEs changes downstream KEs or the AO. Direct essentiality evidence is strongest for the OXPHOS to ATP relationship and for ATP dependence of cell viability. Essentiality for protein oxidation is biologically plausible but less directly demonstrated because selective prevention of protein oxidation without altering other oxidative stress processes is experimentally difficult.
Key event | Essentiality | Rationale | Experimental manipulation evidence (KE knock-out / inhibition / rescue) | Uncertainties
Event 1115: Reactive oxygen species, increased | Moderate | ROS are causally linked to oxidative stress because oxidative stress occurs when oxidant formation exceeds antioxidant capacity. Antioxidant and radical-scavenging interventions can reduce oxidative stress and downstream oxidative damage in many systems, supporting the importance of ROS as an upstream driver (Schieber and Chandel, 2014; Sies et al., 2017). | Indirect (stop/attenuation): antioxidant and ROS-scavenger pre-treatment reduces oxidative stress and downstream damage across oxidative-stress models (Schieber and Chandel, 2014; Sies et al., 2017). No selective single-source ROS knock-out is available. | ROS can also function in physiological signaling at low levels; oxidative stress can be sustained by altered antioxidant capacity even when a specific ROS source is removed.
Event 1392: Oxidative stress, increased | Moderate to high | Antioxidant interventions commonly reduce downstream oxidative damage and cell injury. Oxidative stress downstream of radical generation is represented in AOP 478 (AOP-Wiki, 2026a; Schieber and Chandel, 2014; Sies et al., 2017). | Indirect: modulation of antioxidant capacity alters progression to oxidative macromolecular damage; oxidative stress is the curated hub KE in endorsed AOP 478 (AOP-Wiki, 2026a; Carrothers et al., 2025). | Oxidative stress can be adaptive at low levels and harmful at higher intensity or duration.
Event 1767: Protein oxidation, increased | Moderate | Protein carbonylation and other oxidative modifications impair protein function and can contribute to mitochondrial dysfunction (Dalle-Donne et al., 2006). Cadmium-induced protein carbonylation and actin glutathionylation were reduced by oxidase/NOS inhibitors in mussel hemocytes (Canesi et al., 2010). | Direct (partial): cadmium-induced protein carbonylation and actin glutathionylation reduced by oxidase/NOS inhibitors in mussel hemocytes (Canesi et al., 2010); GSTA4 silencing raised mitochondrial protein carbonylation and target knockdown reduced respiration (Curtis et al., 2012). | Selective rescue of protein oxidation alone is uncommon; protein oxidation can be both causal and a marker of broader damage.
Event 1446: Coupling of OXPHOS, decreased | High | This KE is associated with AOP 263. Recovery of OXPHOS coupling can restore mitochondrial function and ATP production, supporting essentiality of this KE for downstream ATP depletion (AOP-Wiki, 2026b; OECD, 2022; Song and Villeneuve, 2021). | Direct (rescue): removal of uncouplers or restoration of coupling recovers mitochondrial membrane potential and ATP in the endorsed AOP 263 module (AOP-Wiki, 2026b; OECD, 2022; Song and Villeneuve, 2021). | Mild uncoupling may sometimes be adaptive and reduce ROS production.
Event 1771: ATP pool, decreased | High | ATP depletion is directly linked to loss of cell viability and can influence the mode of cell death. Intracellular ATP concentration can act as a switch between apoptosis and necrosis (Leist et al., 1997). | Indirect: ATP-restoration experiments reduce downstream injury/proliferation deficits; central KE in endorsed AOP 263 (Leist et al., 1997; Nicotera et al., 1998; OECD, 2022). | Cells may compensate through glycolysis or altered energy allocation.
Event 55: Cell injury/death, increased | Moderate | Cell injury/death is a shared KE used in AOPs 12, 13, 17, 38, and 48. Loss of viable cells provides a plausible mechanism for reduced growth and tissue function (AOP-Wiki, 2026c-g). | Indirect: ATP restoration/maintenance reduces injury in some systems, indicating energy-status dependence (Leist et al., 1997; Nicotera et al., 1998); widely reused modular KE (AOPs 12, 13, 17, 38, 48). | Growth can also decline through reduced proliferation, altered cell size, or developmental delay without overt cell death.
Event 1521: Growth, decreased (AO) | Not applicable (AO) | Growth is the adverse outcome and a regulatory-relevant endpoint across multiple taxa. AOP 263 provides precedent for decreased growth as an AO downstream of mitochondrial bioenergetic impairment (AOP-Wiki, 2026b; OECD, 2022; Song and Villeneuve, 2021). | As the adverse outcome, essentiality is assessed for upstream KEs; AOP 263 provides precedent for decreased growth as an AO downstream of these modules (OECD, 2022; Song and Villeneuve, 2021). | Growth is integrative and may arise from multiple mechanisms.

Weight of evidence:
Evidence assessment is organized by KER. Calls follow OECD weight-of-evidence considerations for biological plausibility, empirical support, and quantitative understanding (OECD, 2018, 2021).
Biological plausibility of KERs
KER | Biological plausibility call | Rationale
2009: ROS increase leads to oxidative stress increase | High | Oxidative stress reflects an imbalance between oxidant production and antioxidant capacity, and ROS are primary oxidant species in cellular redox biology (Schieber and Chandel, 2014; Sies et al., 2017). AOP 478 supports oxidative stress downstream of free radical generation (AOP-Wiki, 2026a).
3632: oxidative stress increase leads to protein oxidation increase | High | ROS and related oxidants can modify amino acid side chains, thiols, metal centers, and prosthetic groups, producing carbonylated, glutathionylated, misfolded, aggregated, or degraded proteins (Dalle-Donne et al., 2006; Sies et al., 2017).
3633: protein oxidation increase leads to decreased coupling of OXPHOS | Moderate to high | Mitochondrial OXPHOS depends on intact electron transport complexes, ATP synthase, metabolite carriers, and membrane-associated protein assemblies. Oxidative modification of these proteins can impair electron transfer, proton pumping, membrane potential, and ATP synthesis efficiency (Murphy, 2009; Nicholls and Ferguson, 2013; Sokolov et al., 2019).
2203: decreased coupling of OXPHOS leads to decreased ATP pool | High | This relationship is associated with AOP 263. OXPHOS coupling is a major determinant of ATP production in aerobic eukaryotic cells; reduced coupling lowers ATP synthesis efficiency (AOP-Wiki, 2026b; OECD, 2022; Song and Villeneuve, 2021).
2768: decreased ATP pool leads to increased cell injury/death | High | ATP is required for survival, ion homeostasis, membrane repair, proteostasis, and regulated death processes. Severe ATP depletion can switch cellular outcomes toward necrosis or irreversible injury (Leist et al., 1997; Bonora et al., 2012).
2767: increased cell injury/death leads to decreased growth | High | Growth depends on viable cell number, tissue integrity, and biomass accumulation. Increased cell injury/death reduces the cellular basis for growth and is reused across AOPs 12, 13, 17, 38, and 48 (AOP-Wiki, 2026c-g; Conlon and Raff, 1999).
Empirical support for KERs
KER | Empirical support call | Rationale | Inconsistencies or evidence gaps
2009: ROS increase leads to oxidative stress increase | High | Paraquat increased ROS and antioxidant enzyme responses in Chlorella vulgaris (Qian et al., 2009). Infection-induced ROS coincided with antioxidant and inflammatory responses in golden pompano (Gao et al., 2022). AOP 478 reports evidence linking free radical generation/energy deposition to oxidative stress (AOP-Wiki, 2026a). | ROS is transient and often measured indirectly; oxidative stress biomarkers vary by assay and taxa.
3632: oxidative stress increase leads to protein oxidation increase | High | Oxidative stressors increase protein carbonyls or related protein oxidation endpoints. Cadmium and hydrogen peroxide increased protein carbonylation and redox modification in Chlamydomonas systems (Zaffagnini et al., 2012). Cadmium induced protein carbonylation and actin glutathionylation in mussel hemocytes (Canesi et al., 2010). Thermal stress in zebrafish increased protein carbonyls with antioxidant responses (Tseng et al., 2011). | Protein oxidation endpoints are heterogeneous; some studies measure total carbonyls whereas others identify specific oxidized proteins.
3633: protein oxidation increase leads to decreased coupling of OXPHOS | Moderate | Evidence links oxidative protein damage or mitochondrial proteome modification with altered mitochondrial function. Age-associated oxidative changes in zebrafish were associated with changes in mitochondrial oxidative status and aconitase activity (Almaida-Pagán et al., 2014). Hypoxia-reoxygenation altered mitochondrial proteome and bioenergetics in Crassostrea gigas (Sokolov et al., 2019). | Many studies measure correlation rather than direct causation; protein oxidation may occur alongside lipid peroxidation or other mitochondrial damage.
2203: decreased coupling of OXPHOS leads to decreased ATP pool | High | AOP 263 reports strong evidence for this KER (AOP-Wiki, 2026b; OECD, 2022; Song and Villeneuve, 2021). Cadmium exposure in oysters reduced state 3 respiration and affected mitochondrial bioenergetics (Sokolova et al., 2005). | Compensatory glycolysis and altered metabolic demand can obscure total ATP changes.
2768: decreased ATP pool leads to increased cell injury/death | Moderate to high | ATP depletion and cell death are linked in multiple systems. Intracellular ATP concentration influences the decision between apoptosis and necrosis (Leist et al., 1997). Calcium electroporation caused dose-dependent ATP depletion and cancer cell death (Hansen et al., 2015). | ATP assays may reflect both energy state and cell number; direct temporal separation of ATP depletion from cell death is needed.
2767: increased cell injury/death leads to decreased growth | Moderate | Cell injury/death is reused as a KE in several established AOPs (AOP-Wiki, 2026c-g). Methanol-exposed mouse embryos showed growth reduction and elevated cell death (Abbott et al., 1995). In bivalves, cadmium and temperature interactions caused cellular energy disruption, mortality, and reduced condition/growth-related outcomes (Cherkasov et al., 2006). | Growth can be reduced by mechanisms other than cell death; direct dose/time concordance between cell death and growth is not always measured.
Inconsistencies and uncertainties
The main uncertainty for AOP 333 is the quantitative strength and directionality of the protein oxidation to OXPHOS coupling relationship. Protein oxidation can impair mitochondrial enzymes and respiratory complexes, but mitochondrial dysfunction can also enhance ROS generation and thereby increase protein oxidation. AOP 333 represents one biologically plausible and empirically supported direction within a broader feedback-prone network. Another uncertainty is that ATP depletion can lead to different cellular outcomes depending on severity and duration; moderate depletion may reduce proliferation or activate adaptive stress responses, whereas severe depletion promotes cell injury/death. Finally, growth is a multifactorial endpoint. Increased cell injury/death is an important contributor to impaired growth, but decreased growth can also arise through reduced proliferation, altered cell size, altered energy allocation, endocrine signaling, or developmental delay without overt cell death.

Known modulating factors:
Modulating factor | Influence or outcome | KER(s) involved
Antioxidant capacity and redox buffering | Higher antioxidant capacity reduces oxidative stress and protein oxidation; depletion or inhibition increases progression probability (Sies et al., 2017). | 2009, 3632
Protein repair and degradation capacity | Chaperones, proteasomal degradation, autophagy, and mitochondrial proteases influence whether oxidized proteins are repaired, removed, or accumulate. | 3632, 3633
Mitochondrial reserve capacity | High respiratory reserve capacity may buffer the effect of oxidized mitochondrial proteins on ATP output and cell viability. | 3633, 2203, 2768
Oxygen availability and hypoxia-reoxygenation | Fluctuating oxygen can increase ROS production, mitochondrial protein damage, and respiratory impairment (Sokolov et al., 2019). | 2009, 3632, 3633
Temperature | Temperature modifies ROS production, protein stability, mitochondrial performance, ATP demand, and growth, especially in ectotherms. | Multiple
Compensatory energy metabolism | Glycolysis and other ATP-generating pathways can buffer ATP depletion and delay injury/death. | 2203, 2768
Life stage and growth rate | Rapidly growing or developing systems may be more sensitive to ATP depletion and loss of viable cell mass. | 2768, 2767

Quantitative considerations:
Quantitative understanding varies across the AOP. The relationship between OXPHOS coupling and ATP production has the strongest quantitative foundation, while the relationships linking oxidative stress to protein oxidation and cell injury/death to organismal growth are more often qualitative or semi-quantitative.
KER | Quantitative understanding call | Rationale
2009: ROS increase to oxidative stress increase | Low to moderate | ROS measurements are reactive, transient, and assay-dependent. Quantitative relationships can be defined within a specific assay, but generalizable prediction across taxa and stressors remains limited (Sies et al., 2017).
3632: oxidative stress increase to protein oxidation increase | Moderate | Protein carbonyl assays and redox proteomics provide quantitative measures of protein oxidation, but response-response relationships are not broadly generalizable across stressors or taxa (Dalle-Donne et al., 2006).
3633: protein oxidation increase to decreased OXPHOS coupling | Low to moderate | Specific oxidation of mitochondrial proteins can be associated with altered mitochondrial function, but predictive quantitative models are not yet established across taxa or stressors (Sokolov et al., 2019).
2203: decreased OXPHOS coupling to decreased ATP pool | High | AOP 263 reports strong quantitative understanding, supported by bioenergetic theory and experimental response-response relationships (AOP-Wiki, 2026b; OECD, 2022; Song and Villeneuve, 2021).
2768: decreased ATP pool to increased cell injury/death | Moderate | ATP thresholds influence the type and severity of cell death, and quantitative relationships are reported in defined systems, but thresholds vary by cell type and exposure condition (Leist et al., 1997; Hansen et al., 2015).
2767: increased cell injury/death to decreased growth | Low to moderate | Quantitative linkage between cell loss and organismal growth is plausible and can be modeled in defined systems, but empirical cross-taxa response-response relationships remain limited (Conlon and Raff, 1999).
BMD/POD-anchored concordance
The following benchmark-dose/point-of-departure (BMD/POD) concordance table anchors AOP 333 to quantitative cross-KE ordering, in line with Handbook section 4C. The multiomics point-of-departure (moPOD) dataset for gamma-irradiated Daphnia magna (Song et al., 2023) provides POD magnitudes for increased ROS, decreased ATP, decreased OXPHOS coupling, and cell death, demonstrating the expected upstream-to-downstream POD ordering (more sensitive PODs upstream). The moPOD is presented as POD magnitude evidence, not as a causal re-ordering of KEs. The Lemna minor EDR50 range provides a whole-pathway apical anchor in an aquatic primary producer.
Key event (functional category) | POD metric | POD value (mGy/h) | POD ordering | Source
KE 1115: ROS, increased (mROS) | moPOD (multiomics POD) | 0.4 | 1 (most sensitive) | Song et al., 2023
KE 1771: ATP pool, decreased | moPOD | 2.5 | 2 | Song et al., 2023
KE 1446: OXPHOS coupling, decreased (UPS/OXPHOS module) | moPOD | 42.3 | 3 | Song et al., 2023
KE 55: Cell injury/death (apoptosis) | moPOD | 42.3 | 3 (least sensitive) | Song et al., 2023
Upstream KE chain → growth (Lemna minor, gamma) | EDR50 (growth) | 31.5–54.8 (mGy/h) | whole-pathway apical | Xie et al., 2018, 2019, 2022

Potential applications:
AOP 333 can support mechanistic interpretation of growth impairment caused by oxidative stressors that induce protein oxidation, mitochondrial bioenergetic dysfunction, ATP depletion, and cell injury/death. The AOP is particularly relevant for hazard identification and chemical prioritization when evidence indicates increased ROS or oxidative stress together with protein carbonylation, redox proteomic signatures, mitochondrial membrane potential changes, reduced respiratory control, ATP depletion, cytotoxicity, or growth inhibition. The AOP may also support IATA development by linking upstream NAM endpoints, such as ROS assays, oxidative stress biomarkers, protein carbonyl assays, redox proteomics, mitochondrial membrane potential, oxygen consumption rate, ATP content, cytotoxicity assays, and organismal growth measurements.
AOP 333 can support chemical grouping and read-across for stressors that share evidence of oxidative protein damage, mitochondrial bioenergetic impairment, and ATP-associated cell injury. Because oxidative stress and protein oxidation are not chemical-specific, this AOP should not be used as a stand-alone basis for regulatory decisions. Instead, it should be applied as part of a weight-of-evidence framework that considers stressor mode of action, exposure context, assay specificity, taxonomic relevance, and concordance across multiple KEs. The AOP also highlights method-development needs, particularly standardized assays for protein oxidation, OXPHOS coupling, ATP depletion, and cell injury/death endpoints that can be connected quantitatively to apical growth outcomes.

References:
Abbott, B.D., Harris, M.W., & Birnbaum, L.S. (1995). Cell death in rat and mouse embryos exposed to methanol in whole embryo culture: evaluation of the role of the p53 tumor suppressor gene. Teratogenesis, Carcinogenesis, and Mutagenesis, 15, 147-169.
Almaida-Pagán, P.F., Lucas-Sánchez, A., & Tocher, D.R. (2014). Changes in mitochondrial membrane composition and oxidative status during rapid growth, maturation and aging in zebrafish, Danio rerio. Biochimica et Biophysica Acta - Molecular and Cell Biology of Lipids, 1841, 1003-1011. https://doi.org/10.1016/j.bbalip.2014.04.004
AOP-Wiki. (2026a). AOP 478: Deposition of energy leading to occurrence of cataracts. Collaborative Adverse Outcome Pathway Wiki. Available from https://aopwiki.org/aops/478 (accessed 14 May 2026).
AOP-Wiki. (2026b). AOP 263: Uncoupling of oxidative phosphorylation leading to growth inhibition via decreased cell proliferation. Collaborative Adverse Outcome Pathway Wiki. Available from https://aopwiki.org/aops/263 (accessed 14 May 2026).
AOP-Wiki. (2026c). AOP 12: Chronic binding of antagonist to N-methyl-D-aspartate receptors during brain development leads to neurodegeneration with impairment in learning and memory in aging. Collaborative Adverse Outcome Pathway Wiki. Available from https://aopwiki.org/aops/12 (accessed 14 May 2026).
AOP-Wiki. (2026d). AOP 13: Chronic binding of antagonist to N-methyl-D-aspartate receptors during brain development induces impairment of learning and memory abilities. Collaborative Adverse Outcome Pathway Wiki. Available from https://aopwiki.org/aops/13 (accessed 14 May 2026).
AOP-Wiki. (2026e). AOP 17: Binding of electrophilic chemicals to SH(thiol)-group of proteins and/or to seleno-proteins involved in protection against oxidative stress during brain development leads to impairment of learning and memory. Collaborative Adverse Outcome Pathway Wiki. Available from https://aopwiki.org/aops/17 (accessed 14 May 2026).
AOP-Wiki. (2026f). AOP 38: Protein alkylation leading to liver fibrosis. Collaborative Adverse Outcome Pathway Wiki. Available from https://aopwiki.org/aops/38 (accessed 14 May 2026).
AOP-Wiki. (2026g). AOP 48: Binding of agonists to ionotropic glutamate receptors in adult brain causes excitotoxicity that mediates neuronal cell death, contributing to learning and memory impairment. Collaborative Adverse Outcome Pathway Wiki. Available from https://aopwiki.org/aops/48 (accessed 14 May 2026).
Bonora, M., Patergnani, S., Rimessi, A., De Marchi, E., Suski, J.M., Bononi, A., Giorgi, C., Marchi, S., Missiroli, S., Poletti, F., Wieckowski, M.R., & Pinton, P. (2012). ATP synthesis and storage. Purinergic Signaling, 8, 343-357. https://doi.org/10.1007/s11302-012-9305-8
Canesi, L., Ciacci, C., Betti, M., Lorusso, L.C., Marchi, B., Burattini, S., Falcieri, E., & Gallo, G. (2010). The role of signaling molecules on actin glutathionylation and protein carbonylation induced by cadmium in hemocytes of mussel Mytilus galloprovincialis. Journal of Experimental Biology, 213, 361-372. https://doi.org/10.1242/jeb.035550
Carvaillo, J.C., Barouki, R., Coumoul, X., & Audouze, K. (2019). Linking bisphenol S to adverse outcome pathways using a combined text mining and systems biology approach. Environmental Health Perspectives, 127, 047005. https://doi.org/10.1289/EHP4200
Cherkasov, A.S., Biswas, P.K., Ridings, D.M., Ringwood, A.H., & Sokolova, I.M. (2006). Effects of acclimation temperature and cadmium exposure on cellular energy budgets in the marine mollusk Crassostrea virginica: linking cellular and mitochondrial responses. Journal of Experimental Biology, 209, 1274-1284. https://doi.org/10.1242/jeb.02093
Conlon, I., & Raff, M. (1999). Size control in animal development. Cell, 96, 235-244. https://doi.org/10.1016/S0092-8674(00)80563-2
Curtis, J. M., Hahn, W. S., Stone, M. D., Inda, J. J., Droullard, D. J., Kuzmicic, J. P., Donoghue, M. A., Long, E. K., Armien, A. G., Lavandero, S., Arriaga, E., Griffin, T. J., & Bernlohr, D. A. (2012). Protein carbonylation and adipocyte mitochondrial function. Journal of Biological Chemistry, 287(39), 32967-32980. https://doi.org/10.1074/jbc.M112.400663
Dalle-Donne, I., Aldini, G., Carini, M., Colombo, R., Rossi, R., & Milzani, A. (2006). Protein carbonylation, cellular dysfunction, and disease progression. Journal of Cellular and Molecular Medicine, 10, 389-406. https://doi.org/10.1111/j.1582-4934.2006.tb00407.x
Gao, J., Liu, M., Guo, H., Zhu, K., Liu, B., Liu, B., & Zhang, D. (2022). ROS induced by Streptococcus agalactiae activate inflammatory responses via the TNF-alpha/NF-kappaB signaling pathway in golden pompano Trachinotus ovatus (Linnaeus, 1758). Antioxidants, 11, 1809. https://doi.org/10.3390/antiox11091809
Hansen, E.L., Sozer, E.B., Romeo, S., Frandsen, S.K., Vernier, P.T., & Gehl, J. (2015). Dose-dependent ATP depletion and cancer cell death following calcium electroporation, relative effect of calcium concentration and electric field strength. PLoS ONE, 10, e0122973. https://doi.org/10.1371/journal.pone.0122973
Jornod, F., Jaylet, T., Blaha, L., Sarigiannis, D., Tamisier, L., & Audouze, K. (2022). AOP-helpFinder webserver: a tool for comprehensive analysis of the literature to support adverse outcome pathways development. Bioinformatics, 38, 1173-1175. https://doi.org/10.1093/bioinformatics/btab750
Leist, M., Single, B., Castoldi, A.F., Kuhnle, S., & Nicotera, P. (1997). Intracellular adenosine triphosphate concentration: a switch in the decision between apoptosis and necrosis. Journal of Experimental Medicine, 185, 1481-1486. https://doi.org/10.1084/jem.185.8.1481
Murphy, M.P. (2009). How mitochondria produce reactive oxygen species. Biochemical Journal, 417, 1-13. https://doi.org/10.1042/BJ20081386
Nicholls, D.G., & Ferguson, S.J. (2013). Bioenergetics 4. London: Academic Press.
Nicotera, P., Leist, M., & Ferrando-May, E. (1998). Intracellular ATP, a switch in the decision between apoptosis and necrosis. Toxicology Letters, 102-103, 139-142. https://doi.org/10.1016/S0378-4274(98)00298-7
OECD. (2018). Users' handbook supplement to the guidance document for developing and assessing adverse outcome pathways. OECD Series on Adverse Outcome Pathways No. 1. Paris: OECD Publishing.
OECD. (2021). Guidance document for the scientific review of adverse outcome pathways. OECD Series on Testing and Assessment No. 344. Paris: OECD Publishing.
OECD. (2022). Uncoupling of oxidative phosphorylation leading to growth inhibition via decreased cell proliferation. OECD Series on Adverse Outcome Pathways No. 28. Paris: OECD Publishing. https://doi.org/10.1787/f20867c1-en
Qian, H., Chen, W., Sun, L., Jin, Y., Liu, W., & Fu, Z. (2009). Inhibitory effects of paraquat on photosynthesis and the response to oxidative stress in Chlorella vulgaris. Ecotoxicology, 18, 537-543. https://doi.org/10.1007/s10646-009-0311-8
Schieber, M., & Chandel, N.S. (2014). ROS function in redox signaling and oxidative stress. Current Biology, 24, R453-R462. https://doi.org/10.1016/j.cub.2014.03.034
Sies, H., Berndt, C., & Jones, D.P. (2017). Oxidative stress. Annual Review of Biochemistry, 86, 715-748. https://doi.org/10.1146/annurev-biochem-061516-045037
Sokolov, E.P., Markert, S., Hinzke, T., Hirschfeld, C., Becher, D., Ponsuksili, S., & Sokolova, I.M. (2019). Effects of hypoxia-reoxygenation stress on mitochondrial proteome and bioenergetics of the hypoxia-tolerant marine bivalve Crassostrea gigas. Journal of Proteomics, 194, 99-111. https://doi.org/10.1016/j.jprot.2018.12.009
Sokolova, I.M., Sokolov, E.P., & Ponnappa, K.M. (2005). Cadmium exposure affects mitochondrial bioenergetics and gene expression of key mitochondrial proteins in the eastern oyster Crassostrea virginica Gmelin (Bivalvia: Ostreidae). Aquatic Toxicology, 73, 242-255. https://doi.org/10.1016/j.aquatox.2005.03.016
Song, Y., & Villeneuve, D.L. (2021). Uncoupling of oxidative phosphorylation leading to growth inhibition via decreased cell proliferation. Environmental Toxicology and Chemistry, 40, 2951-2963. https://doi.org/10.1002/etc.5197
Tseng, Y.C., Chen, R.D., Lucassen, M., Schmidt, M.M., Dringen, R., Abele, D., & Hwang, P.P. (2011). Exploring uncoupling proteins and antioxidant mechanisms under acute cold exposure in brains of fish. PLoS ONE, 6, e18180. https://doi.org/10.1371/journal.pone.0018180
Zaffagnini, M., Bedhomme, M., Groni, H., Marchand, C.H., Puppo, C., Gontero, B., Cassier-Chauvat, C., Decottignies, P., & Lemaire, S.D. (2012). Glutathionylation in the photosynthetic model organism Chlamydomonas reinhardtii: a proteomic survey. Molecular & Cellular Proteomics, 11, M111.014142. https://doi.org/10.1074/mcp.M111.014142